Polychlorinated Biphenyls (part 2 of 2)
Rattus norvegicus, Comparative Toxicogenomics Database, MeSH D011078

- [Hydrocarbons, Chlorinated co-treated with Polychlorinated Biphenyls co-treated with methylmercuric chloride co-treated with Dibenzofurans, Polychlorinated co-treated with Polychlorinated Dibenzodioxins] results in decreased expression of IGFBP6 mRNA (PMID 30744511)
- [Hydrocarbons, Chlorinated co-treated with Polychlorinated Biphenyls co-treated with methylmercuric chloride] results in increased expression of IGFBP6 mRNA (PMID 30744511)
- [Environmental Pollutants co-treated with Polychlorinated Biphenyls co-treated with Pesticides] results in decreased expression of IL6R mRNA (PMID 12655031)
- [Hydrocarbons, Chlorinated co-treated with Polychlorinated Biphenyls co-treated with methylmercuric chloride] results in decreased expression of INMT mRNA (PMID 30744511)
- [Environmental Pollutants co-treated with Polychlorinated Biphenyls co-treated with Pesticides] results in decreased expression of INSRR mRNA (PMID 12655031)
- [Hydrocarbons, Chlorinated co-treated with Polychlorinated Biphenyls co-treated with methylmercuric chloride co-treated with Dibenzofurans, Polychlorinated co-treated with Polychlorinated Dibenzodioxins] results in increased expression of IRX1 mRNA (PMID 30744511)
- [Hydrocarbons, Chlorinated co-treated with Polychlorinated Biphenyls co-treated with methylmercuric chloride] results in increased expression of ISG20 mRNA (PMID 30744511)
- [Environmental Pollutants co-treated with Polychlorinated Biphenyls co-treated with Pesticides] results in decreased expression of KCNJ11 mRNA (PMID 12655031)
- [Environmental Pollutants co-treated with Polychlorinated Biphenyls co-treated with Pesticides] results in decreased expression of KCNJ9 mRNA (PMID 12655031)
- [Hydrocarbons, Chlorinated co-treated with Polychlorinated Biphenyls co-treated with methylmercuric chloride] results in increased expression of KCNK2 mRNA (PMID 30744511)
- [Environmental Pollutants co-treated with Polychlorinated Biphenyls co-treated with Pesticides] results in decreased expression of KLKB1 mRNA (PMID 12655031)
- [Hydrocarbons, Chlorinated co-treated with Polychlorinated Biphenyls co-treated with methylmercuric chloride co-treated with Dibenzofurans, Polychlorinated co-treated with Polychlorinated Dibenzodioxins] results in decreased expression of KLKB1 mRNA (PMID 30744511)
- [Environmental Pollutants co-treated with Polychlorinated Biphenyls co-treated with Pesticides] results in decreased expression of LCAT mRNA (PMID 12655031)
- [Hydrocarbons, Chlorinated co-treated with Polychlorinated Biphenyls co-treated with methylmercuric chloride] results in increased expression of LOX mRNA (PMID 30744511)
- [Hydrocarbons, Chlorinated co-treated with Polychlorinated Biphenyls co-treated with methylmercuric chloride] results in increased expression of LRP5 mRNA (PMID 30744511)
- [Hydrocarbons, Chlorinated co-treated with Polychlorinated Biphenyls co-treated with methylmercuric chloride] results in decreased expression of LTC4S mRNA (PMID 30744511)
- [Hydrocarbons, Chlorinated co-treated with Polychlorinated Biphenyls co-treated with methylmercuric chloride co-treated with Dibenzofurans, Polychlorinated co-treated with Polychlorinated Dibenzodioxins] results in increased expression of MAB21L3 mRNA (PMID 30744511)
- [Environmental Pollutants co-treated with Polychlorinated Biphenyls co-treated with Pesticides] results in increased expression of MAG mRNA (PMID 12655031)
- [Hydrocarbons, Chlorinated co-treated with Polychlorinated Biphenyls co-treated with methylmercuric chloride] results in increased expression of MAGED2 mRNA (PMID 30744511)
- [Environmental Pollutants co-treated with Polychlorinated Biphenyls co-treated with Pesticides] results in decreased expression of MAPK14 mRNA (PMID 12655031)
- [Environmental Pollutants co-treated with Polychlorinated Biphenyls co-treated with Pesticides] results in decreased expression of MBP mRNA (PMID 12655031)
- [Hydrocarbons, Chlorinated co-treated with Polychlorinated Biphenyls co-treated with methylmercuric chloride co-treated with Dibenzofurans, Polychlorinated co-treated with Polychlorinated Dibenzodioxins] results in increased expression of ME1 mRNA (PMID 30744511)
- [Environmental Pollutants co-treated with Polychlorinated Biphenyls co-treated with Pesticides] results in decreased expression of MEOX2 mRNA (PMID 12655031)
- [Environmental Pollutants co-treated with Polychlorinated Biphenyls co-treated with Pesticides] results in decreased expression of MET mRNA (PMID 12655031)
- [Hydrocarbons, Chlorinated co-treated with Polychlorinated Biphenyls co-treated with methylmercuric chloride co-treated with Dibenzofurans, Polychlorinated co-treated with Polychlorinated Dibenzodioxins] results in increased expression of MIF mRNA (PMID 30744511)
- [Hydrocarbons, Chlorinated co-treated with Polychlorinated Biphenyls co-treated with methylmercuric chloride] results in increased expression of MLC1 mRNA (PMID 30744511)
- [Hydrocarbons, Chlorinated co-treated with Polychlorinated Biphenyls co-treated with methylmercuric chloride] results in decreased expression of MMD2 mRNA (PMID 30744511)
- [Hydrocarbons, Chlorinated co-treated with Polychlorinated Biphenyls co-treated with methylmercuric chloride] results in increased expression of MYO7B mRNA (PMID 30744511)
- [Hydrocarbons, Chlorinated co-treated with Polychlorinated Biphenyls co-treated with methylmercuric chloride co-treated with Dibenzofurans, Polychlorinated co-treated with Polychlorinated Dibenzodioxins] results in decreased expression of NAMPT mRNA (PMID 30744511)
- [Hydrocarbons, Chlorinated co-treated with Polychlorinated Biphenyls co-treated with methylmercuric chloride] results in increased expression of NAT8 mRNA (PMID 30744511)
- [Hydrocarbons, Chlorinated co-treated with Polychlorinated Biphenyls co-treated with methylmercuric chloride co-treated with Dibenzofurans, Polychlorinated co-treated with Polychlorinated Dibenzodioxins] results in increased expression of NAT8F4 mRNA (PMID 30744511)
- [Methylmercury Compounds co-treated with Polychlorinated Biphenyls co-treated with Pesticides] results in decreased expression of NECAP1 protein (PMID 19059321)
- [Hydrocarbons, Chlorinated co-treated with Polychlorinated Biphenyls co-treated with methylmercuric chloride] results in increased expression of NFATC4 mRNA (PMID 30744511)
- [Hydrocarbons, Chlorinated co-treated with Polychlorinated Biphenyls co-treated with methylmercuric chloride] results in decreased expression of NFIL3 mRNA (PMID 30744511)
- [Hydrocarbons, Chlorinated co-treated with Polychlorinated Biphenyls co-treated with methylmercuric chloride] results in increased expression of NQO1 mRNA (PMID 30744511)
- [Hydrocarbons, Chlorinated co-treated with Polychlorinated Biphenyls co-treated with methylmercuric chloride] results in increased expression of NR0B2 mRNA (PMID 30744511)
- Polychlorinated Biphenyls analog promotes the reaction [Dexamethasone binds to and results in increased activity of NR3C1 protein] (PMID 11906248)
- [Hydrocarbons, Chlorinated co-treated with Polychlorinated Biphenyls co-treated with methylmercuric chloride] results in increased expression of NRARP mRNA (PMID 30744511)
- [Hydrocarbons, Chlorinated co-treated with Polychlorinated Biphenyls co-treated with methylmercuric chloride] results in decreased expression of ONECUT1 mRNA (PMID 30744511)
- Polychlorinated Biphenyls metabolite inhibits the reaction [Triiodothyronine binds to P4HB protein] (PMID 19374345)
- [Hydrocarbons, Chlorinated co-treated with Polychlorinated Biphenyls co-treated with methylmercuric chloride] results in decreased expression of PARP14 mRNA (PMID 30744511)
- [Hydrocarbons, Chlorinated co-treated with Polychlorinated Biphenyls co-treated with methylmercuric chloride] results in increased expression of PBLD mRNA (PMID 30744511)
- [Environmental Pollutants co-treated with Polychlorinated Biphenyls co-treated with Pesticides] results in decreased expression of PHB1 mRNA (PMID 12655031)
- [Hydrocarbons, Chlorinated co-treated with Polychlorinated Biphenyls co-treated with methylmercuric chloride] results in increased expression of PIR mRNA (PMID 30744511)
- [Environmental Pollutants co-treated with Polychlorinated Biphenyls co-treated with Pesticides] results in decreased expression of PLA2G5 mRNA (PMID 12655031)
- [Environmental Pollutants co-treated with Polychlorinated Biphenyls co-treated with Pesticides] results in decreased expression of POR mRNA (PMID 12655031)
- [Environmental Pollutants co-treated with Polychlorinated Biphenyls co-treated with Pesticides] results in decreased expression of PPM1B mRNA (PMID 12655031)
- [Environmental Pollutants co-treated with Polychlorinated Biphenyls co-treated with Pesticides] results in decreased expression of PRDX2 mRNA (PMID 12655031)
- [Hydrocarbons, Chlorinated co-treated with Polychlorinated Biphenyls co-treated with methylmercuric chloride co-treated with Dibenzofurans, Polychlorinated co-treated with Polychlorinated Dibenzodioxins] results in increased expression of PRKCDBP mRNA (PMID 30744511)
- [Hydrocarbons, Chlorinated co-treated with Polychlorinated Biphenyls co-treated with methylmercuric chloride] results in increased expression of PRKCDBP mRNA (PMID 30744511)
- [Hydrocarbons, Chlorinated co-treated with Polychlorinated Biphenyls co-treated with methylmercuric chloride] results in decreased expression of PSD mRNA (PMID 30744511)
- [Environmental Pollutants co-treated with Polychlorinated Biphenyls co-treated with Pesticides] results in decreased expression of PSME1 mRNA (PMID 12655031)
- [Environmental Pollutants co-treated with Polychlorinated Biphenyls co-treated with Pesticides] results in decreased expression of PTP4A1 mRNA (PMID 12655031)
- [Environmental Pollutants co-treated with Polychlorinated Biphenyls co-treated with Pesticides] results in decreased expression of PTPRF mRNA (PMID 12655031)
- [Environmental Pollutants co-treated with Polychlorinated Biphenyls co-treated with Pesticides] results in increased expression of PTPRF mRNA (PMID 12655031)
- [Environmental Pollutants co-treated with Polychlorinated Biphenyls co-treated with Pesticides] results in decreased expression of RAB1A mRNA (PMID 12655031)
- [Diethylnitrosamine co-treated with Polychlorinated Biphenyls] results in increased expression of RAF1 protein (PMID 7526561)
- [Hydrocarbons, Chlorinated co-treated with Polychlorinated Biphenyls co-treated with methylmercuric chloride] results in decreased expression of RATNP-3B mRNA (PMID 30744511)
- [Hydrocarbons, Chlorinated co-treated with Polychlorinated Biphenyls co-treated with methylmercuric chloride] results in increased expression of RGS4 mRNA (PMID 30744511)
- [Environmental Pollutants co-treated with Polychlorinated Biphenyls co-treated with Pesticides] results in decreased expression of RPS19 mRNA (PMID 12655031)
- [Environmental Pollutants co-treated with Polychlorinated Biphenyls co-treated with Pesticides] results in decreased expression of RPS3A mRNA (PMID 12655031)
- [Hydrocarbons, Chlorinated co-treated with Polychlorinated Biphenyls co-treated with methylmercuric chloride] results in increased expression of RT1-BB mRNA (PMID 30744511)
- [Hydrocarbons, Chlorinated co-treated with Polychlorinated Biphenyls co-treated with methylmercuric chloride] results in increased expression of SDR16C6 mRNA (PMID 30744511)
- [Hydrocarbons, Chlorinated co-treated with Polychlorinated Biphenyls co-treated with methylmercuric chloride] results in increased expression of SELENBP1 mRNA (PMID 30744511)
- [Hydrocarbons, Chlorinated co-treated with Polychlorinated Biphenyls co-treated with methylmercuric chloride] results in decreased expression of SERPINB7 mRNA (PMID 30744511)
- [Environmental Pollutants co-treated with Polychlorinated Biphenyls co-treated with Pesticides] results in decreased expression of SLC10A1 mRNA (PMID 12655031)
- [Hydrocarbons, Chlorinated co-treated with Polychlorinated Biphenyls co-treated with methylmercuric chloride] results in decreased expression of SLC16A11 mRNA (PMID 30744511)
- [Hydrocarbons, Chlorinated co-treated with Polychlorinated Biphenyls co-treated with methylmercuric chloride] results in decreased expression of SLC34A2 mRNA (PMID 30744511)
- [Hydrocarbons, Chlorinated co-treated with Polychlorinated Biphenyls co-treated with methylmercuric chloride co-treated with Dibenzofurans, Polychlorinated co-treated with Polychlorinated Dibenzodioxins] results in increased expression of SLC35C2 mRNA (PMID 30744511)
- [Hydrocarbons, Chlorinated co-treated with Polychlorinated Biphenyls co-treated with methylmercuric chloride] results in increased expression of SLC35C2 mRNA (PMID 30744511)
- [Environmental Pollutants co-treated with Polychlorinated Biphenyls co-treated with Pesticides] results in decreased expression of SMN1 mRNA (PMID 12655031)
- [Environmental Pollutants co-treated with Polychlorinated Biphenyls co-treated with Pesticides] results in decreased expression of SOD1 mRNA (PMID 12655031)
- [Polychlorinated Biphenyls co-treated with Dichlorodiphenyl Dichloroethylene co-treated with Dichlorodiphenyldichloroethane co-treated with DDT co-treated with Chlordan co-treated with nonachlor] inhibits the reaction [Fish Oils results in increased expression of SOD1 mRNA] (PMID 28659405)
- [Environmental Pollutants co-treated with Polychlorinated Biphenyls co-treated with Pesticides] results in decreased expression of SPINK1 mRNA (PMID 12655031)
- [Environmental Pollutants co-treated with Polychlorinated Biphenyls co-treated with Pesticides] results in increased expression of SPINK1 mRNA (PMID 12655031)
- [Environmental Pollutants co-treated with Polychlorinated Biphenyls co-treated with Pesticides] results in decreased expression of STS mRNA (PMID 12655031)
- Glutathione Disulfide affects the reaction [Polychlorinated Biphenyls analog affects the reaction [adenosine 3'-phosphate-5'-phosphate binds to SULT1A1 protein]] (PMID 21130751)
- Glutathione Disulfide affects the reaction [Polychlorinated Biphenyls analog binds to SULT1A1 protein] (PMID 21130751)
- Polychlorinated Biphenyls analog affects the reaction [adenosine 3'-phosphate-5'-phosphate binds to SULT1A1 protein] (PMID 21130751)
- Polychlorinated Biphenyls analog binds to and results in decreased activity of SULT1A1 protein (PMID 21130751)
- SULT1A1 protein results in increased sulfation of Polychlorinated Biphenyls analog (PMID 21130751)
- [Hydrocarbons, Chlorinated co-treated with Polychlorinated Biphenyls co-treated with methylmercuric chloride co-treated with Dibenzofurans, Polychlorinated co-treated with Polychlorinated Dibenzodioxins] results in increased expression of SULT1B1 mRNA (PMID 30744511)
- [Hydrocarbons, Chlorinated co-treated with Polychlorinated Biphenyls co-treated with methylmercuric chloride] results in increased expression of SULT1B1 mRNA (PMID 30744511)
- [Hydrocarbons, Chlorinated co-treated with Polychlorinated Biphenyls co-treated with methylmercuric chloride] results in increased expression of TAP2 mRNA (PMID 30744511)
- [Hydrocarbons, Chlorinated co-treated with Polychlorinated Biphenyls co-treated with methylmercuric chloride] results in decreased expression of THUMPD1 mRNA (PMID 30744511)
- [Environmental Pollutants co-treated with Polychlorinated Biphenyls co-treated with Pesticides] results in decreased expression of TIMP2 mRNA (PMID 12655031)
- [Environmental Pollutants co-treated with Polychlorinated Biphenyls co-treated with Pesticides] results in increased expression of TIMP2 mRNA (PMID 12655031)
- [Environmental Pollutants co-treated with Polychlorinated Biphenyls co-treated with Pesticides] results in decreased expression of TNFRSF1A mRNA (PMID 12655031)
- [Environmental Pollutants co-treated with Polychlorinated Biphenyls co-treated with Pesticides] results in increased expression of TOP2A mRNA (PMID 12655031)
- [Hydrocarbons, Chlorinated co-treated with Polychlorinated Biphenyls co-treated with methylmercuric chloride] results in increased expression of TPD52L1 mRNA (PMID 30744511)
- [Methylmercury Compounds co-treated with Polychlorinated Biphenyls co-treated with Pesticides] results in increased expression of TSHB protein (PMID 19059321)
- [Hydrocarbons, Chlorinated co-treated with Polychlorinated Biphenyls co-treated with methylmercuric chloride co-treated with Dibenzofurans, Polychlorinated co-treated with Polychlorinated Dibenzodioxins] results in increased expression of TSKU mRNA (PMID 30744511)
- [Hydrocarbons, Chlorinated co-treated with Polychlorinated Biphenyls co-treated with methylmercuric chloride] results in increased expression of TSKU mRNA (PMID 30744511)
- [Hydrocarbons, Chlorinated co-treated with Polychlorinated Biphenyls co-treated with methylmercuric chloride co-treated with Dibenzofurans, Polychlorinated co-treated with Polychlorinated Dibenzodioxins] results in increased expression of UBD mRNA (PMID 30744511)
- [Hydrocarbons, Chlorinated co-treated with Polychlorinated Biphenyls co-treated with methylmercuric chloride] results in increased expression of UBD mRNA (PMID 30744511)
- Polychlorinated Biphenyls results in increased expression of and results in increased activity of UGT1A1 protein (PMID 15254343)
- UGT1A1 protein results in increased glucuronidation of Polychlorinated Biphenyls analog (PMID 16006569)
- [Hydrocarbons, Chlorinated co-treated with Polychlorinated Biphenyls co-treated with methylmercuric chloride] results in increased expression of UGT1A6 mRNA (PMID 30744511)
- Polychlorinated Biphenyls results in increased expression of and results in increased activity of UGT1A6 protein (PMID 15254343)
- UGT1A6 protein results in increased glucuronidation of Polychlorinated Biphenyls analog (PMID 16006569)
- [Hydrocarbons, Chlorinated co-treated with Polychlorinated Biphenyls co-treated with methylmercuric chloride] results in increased expression of UGT2A3 mRNA (PMID 30744511)
- [Hydrocarbons, Chlorinated co-treated with Polychlorinated Biphenyls co-treated with methylmercuric chloride] results in increased expression of UGT2B1 mRNA (PMID 30744511)
- UGT2B1 protein results in increased glucuronidation of Polychlorinated Biphenyls analog (PMID 16006569)
- [Hydrocarbons, Chlorinated co-treated with Polychlorinated Biphenyls co-treated with methylmercuric chloride] results in increased expression of UGT2B37 mRNA (PMID 30744511)
- [Hydrocarbons, Chlorinated co-treated with Polychlorinated Biphenyls co-treated with methylmercuric chloride] results in increased expression of USP9X mRNA (PMID 30744511)
- [Methylmercury Compounds co-treated with Polychlorinated Biphenyls co-treated with Pesticides] results in decreased expression of VDAC2 protein (PMID 19059321)
- [Hydrocarbons, Chlorinated co-treated with Polychlorinated Biphenyls co-treated with methylmercuric chloride] results in decreased expression of VOM2R34 mRNA (PMID 30744511)
- [Hydrocarbons, Chlorinated co-treated with Polychlorinated Biphenyls co-treated with methylmercuric chloride] results in increased expression of VXN mRNA (PMID 30744511)
- [Environmental Pollutants co-treated with Polychlorinated Biphenyls co-treated with Pesticides] results in decreased expression of YWHAE mRNA (PMID 12655031)

Effects on cell and tissue processes:
- [Polychlorinated Biphenyls results in increased abundance of [Polychlorinated Biphenyls co-treated with Chlorodiphenyl (54% Chlorine)]] which affects amino acid metabolic process, in Plasma (PMID 34994547)
- [[Polychlorinated Biphenyls results in increased abundance of [Polychlorinated Biphenyls co-treated with Chlorodiphenyl (54% Chlorine)]] which affects amino acid metabolic process] which results in decreased abundance of beta-Alanine, in Plasma (PMID 34994547)
- [[Polychlorinated Biphenyls results in increased abundance of [Polychlorinated Biphenyls co-treated with Chlorodiphenyl (54% Chlorine)]] which affects amino acid metabolic process] which results in decreased abundance of Homoserine, in Plasma (PMID 34994547)
- [[Polychlorinated Biphenyls results in increased abundance of [Polychlorinated Biphenyls co-treated with Chlorodiphenyl (54% Chlorine)]] which affects amino acid metabolic process] which results in increased abundance of Histidine, in Plasma (PMID 34994547)
- [[Polychlorinated Biphenyls results in increased abundance of [Polychlorinated Biphenyls co-treated with Chlorodiphenyl (54% Chlorine)]] which affects amino acid metabolic process] which results in increased abundance of Isoleucine, in Plasma (PMID 34994547)
- [[Polychlorinated Biphenyls results in increased abundance of [Polychlorinated Biphenyls co-treated with Chlorodiphenyl (54% Chlorine)]] which affects amino acid metabolic process] which results in increased abundance of Phenylalanine, in Plasma (PMID 34994547)
- [[Polychlorinated Biphenyls results in increased abundance of [Polychlorinated Biphenyls co-treated with Chlorodiphenyl (54% Chlorine)]] which affects amino acid metabolic process] which results in increased abundance of Tyrosine, in Plasma (PMID 34994547)
- [[Polychlorinated Biphenyls results in increased abundance of [Polychlorinated Biphenyls co-treated with Chlorodiphenyl (54% Chlorine)]] which affects amino acid metabolic process] which results in increased abundance of Valine, in Plasma (PMID 34994547)
- [Polychlorinated Biphenyls results in increased abundance of [Polychlorinated Biphenyls co-treated with Chlorodiphenyl (54% Chlorine)]] which affects carboxylic acid metabolic process, in Plasma (PMID 34994547)
- [[Polychlorinated Biphenyls results in increased abundance of [Polychlorinated Biphenyls co-treated with Chlorodiphenyl (54% Chlorine)]] which affects carboxylic acid metabolic process] which results in decreased abundance of alpha-keto-beta-methylvaleric acid, in Plasma (PMID 34994547)
- [[Polychlorinated Biphenyls results in increased abundance of [Polychlorinated Biphenyls co-treated with Chlorodiphenyl (54% Chlorine)]] which affects carboxylic acid metabolic process] which results in decreased abundance of Phosphoenolpyruvate, in Plasma (PMID 34994547)
- Polychlorinated Biphenyls results in increased cell population proliferation, in Hepatocytes (PMID 15201435)
- [Polychlorinated Biphenyls results in increased abundance of [Polychlorinated Biphenyls co-treated with Chlorodiphenyl (54% Chlorine)]] which affects cholesterol metabolic process, in Blood (PMID 34994547)
- [[Polychlorinated Biphenyls results in increased abundance of [Polychlorinated Biphenyls co-treated with Chlorodiphenyl (54% Chlorine)]] which affects cholesterol metabolic process] which results in increased abundance of Cholesterol, in Blood (PMID 34994547)
- [Polychlorinated Biphenyls results in increased abundance of [Polychlorinated Biphenyls co-treated with Chlorodiphenyl (54% Chlorine)]] which affects cytosine metabolic process, in Plasma (PMID 34994547)
- [[Polychlorinated Biphenyls results in increased abundance of [Polychlorinated Biphenyls co-treated with Chlorodiphenyl (54% Chlorine)]] which affects cytosine metabolic process] which results in decreased abundance of Cytosine, in Plasma (PMID 34994547)
- [Polychlorinated Biphenyls co-treated with Dichlorodiphenyl Dichloroethylene co-treated with Dichlorodiphenyldichloroethane co-treated with DDT co-treated with Chlordan co-treated with nonachlor] inhibits the reaction [[Fish Oils results in decreased DNA modification] which results in decreased abundance of 8-Hydroxy-2'-Deoxyguanosine], in Serum (PMID 28659405)
- [Polychlorinated Biphenyls results in increased abundance of [Polychlorinated Biphenyls co-treated with Chlorodiphenyl (54% Chlorine)]] which affects fatty acid metabolic process, in Plasma (PMID 34994547)
- [[Polychlorinated Biphenyls results in increased abundance of [Polychlorinated Biphenyls co-treated with Chlorodiphenyl (54% Chlorine)]] which affects fatty acid metabolic process] which results in decreased abundance of arachidic acid, in Plasma (PMID 34994547)
- [[Polychlorinated Biphenyls results in increased abundance of [Polychlorinated Biphenyls co-treated with Chlorodiphenyl (54% Chlorine)]] which affects fatty acid metabolic process] which results in decreased abundance of behenic acid, in Plasma (PMID 34994547)
- [[Polychlorinated Biphenyls results in increased abundance of [Polychlorinated Biphenyls co-treated with Chlorodiphenyl (54% Chlorine)]] which affects fatty acid metabolic process] which results in decreased abundance of beta-hydroxyisovaleric acid, in Plasma (PMID 34994547)
- Polychlorinated Biphenyls promotes the reaction [gabazine results in decreased gamma-aminobutyric acid signaling pathway], in Auditory Cortex (PMID 27422581)
- [Polychlorinated Biphenyls results in increased abundance of [Polychlorinated Biphenyls co-treated with Chlorodiphenyl (54% Chlorine)]] which affects leukocyte homeostasis, in Leukocytes (PMID 34994547)
- [Polychlorinated Biphenyls results in increased abundance of [Polychlorinated Biphenyls co-treated with Chlorodiphenyl (54% Chlorine)]] which affects lymphocyte homeostasis, in Lymphocytes (PMID 34994547)
- [Polychlorinated Biphenyls results in increased abundance of [Polychlorinated Biphenyls co-treated with Chlorodiphenyl (54% Chlorine)]] which affects neutrophil homeostasis, in Neutrophils (PMID 34994547)
- [Polychlorinated Biphenyls co-treated with Dichlorodiphenyl Dichloroethylene co-treated with Dichlorodiphenyldichloroethane co-treated with DDT co-treated with Chlordan co-treated with nonachlor] inhibits the reaction [Fish Oils results in decreased positive regulation of epithelial cell proliferation], in Colon, Intestinal Mucosa (PMID 28659405)
- [Environmental Pollutants co-treated with Polychlorinated Biphenyls co-treated with Pesticides] affects regulation of gene expression, in Liver (PMID 12655031)
- [Polychlorinated Biphenyls co-treated with Dichlorodiphenyl Dichloroethylene co-treated with Dichlorodiphenyldichloroethane co-treated with DDT co-treated with Chlordan co-treated with nonachlor] results in decreased response to lipid, in Colon, Intestinal Mucosa (PMID 28659405)
- [[Polychlorinated Biphenyls co-treated with Dichlorodiphenyl Dichloroethylene co-treated with Dichlorodiphenyldichloroethane co-treated with DDT co-treated with Chlordan co-treated with nonachlor] results in decreased response to lipid] which results in decreased susceptibility to Fish Oils, in Colon, Intestinal Mucosa (PMID 28659405)
- Polychlorinated Biphenyls affects sensory perception of sound, in Inferior Colliculi (PMID 26543103)
